Ligand: SB 221284
Type: synthetic organic

Targets:
1. 5-HT2A receptor [HTR2A] (antagonist; pKi 6.3; human; PMID 15322733)
2. 5-HT2B receptor [HTR2B] (antagonist; pKi 8.6; human; PMID 15322733)
3. 5-HT2C receptor [HTR2C] (antagonist; pKi 8.7; human; PMID 15322733)